Curated chemical-gene interactions, Comparative Toxicogenomics Database
Organism: Rattus norvegicus

Effects on cell and tissue processes:
- [2-amino-1-methyl-6-phenylimidazo(4,5-b)pyridine affects amino acid biosynthetic process] which results in increased abundance of the compound, in Feces (PMID 33945839)
- [Cisplatin affects regulation of metabolic process] which results in decreased abundance of the compound, in Urine (PMID 31926187)

Compound: 2-Aminoadipic Acid (MeSH D015074)
